Complex: Mitochondrial proton-transporting ATP synthase complex
Organism: Homo sapiens
Complex Portal accession: CPX-6151
Also called: Mitochondrial respiratory chain complex V

Acts to convert the energy of oxidation-reduction reactions of the electron transport chain (respiration) to the phosphorylation of ADP. The synthesis of ATP is coupled to the respiratory chain via the proton potential. The ATP synthase is a molecular motor composed of two separable parts: F1 and Fo. The F1 portion contains the catalytic sites for ATP synthesis and protrudes into the mitochondrial matrix. Fo forms a proton turbine that is embedded in the inner membrane and connected to the rotor of F1. The flux of protons flowing down a potential gradient powers the rotation of the rotor driving the synthesis of ATP. Thus, the flow of protons though Fo is coupled to the synthesis of ATP.

Properties: Multimeric enzyme complex with an overall molecular weight of about 600,000 Da, consisting of an extra-membranous F1 catalytic domain linked by a central stalk to an intrinsic Fo membrane domain. ATP5F1A and ATP5F1B subunits (the stator) are arranged alternately around a coiled coil of two anti-parallel alpha helices in the ATP5F1C subunit. The catalytic sites are in the ATP5F1B subunits at the ATP5F1A/B subunit interface. The proton pore of the ATP synthase consists of a ring of membrane-integrated c subunits (ATP5F1G1/2/3), which rotates, driven by downhill proton diffusion across the membrane. An essential carboxylate side chain in each subunit provides a proton-binding site. The entire central rotor shaft, made of the c-ring and ATP5F1C/D/E subunits, rotates and induces cyclic conformational changes in the ATP5F1A/B-heterohexamer necessary for the synthesis of ATP. To prevent dragged rotation, the peripheral stator stalk, consisting of ATP5PO/OSCP, /ATP5PFF6,ATP5PB/b- and ATP5PD/d-subunits, connects the stator casing in F1 and that in Fo (a-subunit).

Gene Ontology: proton-transporting ATP synthase complex (GO:0045259); proton-transporting ATP synthase activity, rotational mechanism (GO:0046933); ATP synthesis coupled proton transport (GO:0015986); mitochondrial inner membrane (GO:0005743)

Components:
- ATP5PD (ATP synthase peripheral stalk subunit d, mitochondrial, UniProt O75947)
- ATP5MG (ATP synthase F(0) complex subunit g, mitochondrial, UniProt O75964)
- ATP6 (ATP synthase F(0) complex subunit a, UniProt P00846)
- ATP8 (ATP synthase F(0) complex subunit 8, UniProt P03928)
- ATP5MC1 (ATP synthase F(0) complex subunit C1, mitochondrial, UniProt P05496)
- ATP5F1B (ATP synthase F(1) complex subunit beta, mitochondrial, UniProt P06576), 3 copies
- ATP5PF (ATP synthase peripheral stalk subunit F6, mitochondrial, UniProt P18859)
- ATP5PB (ATP synthase peripheral stalk subunit b, mitochondrial, UniProt P24539)
- ATP5F1A (ATP synthase F(1) complex subunit alpha, mitochondrial, UniProt P25705), 3 copies
- ATP5F1D (ATP synthase F(1) complex subunit delta, mitochondrial, UniProt P30049), 1 copy
- ATP5F1C (ATP synthase F(1) complex subunit gamma, mitochondrial, UniProt P36542), 1 copy
- ATP5PO (ATP synthase peripheral stalk subunit OSCP, mitochondrial, UniProt P48047)
- ATP5MC3 (ATP synthase F(0) complex subunit C3, mitochondrial, UniProt P48201)
- ATP5MF (ATP synthase F(0) complex subunit f, mitochondrial, UniProt P56134)
- ATP5MJ (ATP synthase F(0) complex subunit j, mitochondrial, UniProt P56378)
- ATP5F1E (ATP synthase F(1) complex subunit epsilon, mitochondrial, UniProt P56381), 1 copy
- ATP5ME (ATP synthase F(0) complex subunit e, mitochondrial, UniProt P56385)
- ATP5MC2 (ATP synthase F(0) complex subunit C2, mitochondrial, UniProt Q06055)
- ATP5F1EP2 (ATP synthase subunit epsilon-like protein, mitochondrial, UniProt Q5VTU8)
- ATP5MGL (ATP synthase subunit g 2, mitochondrial, UniProt Q7Z4Y8)
- ATP5MK (ATP synthase F(0) complex subunit k, mitochondrial, UniProt Q96IX5)

EC: 7.1.2.2
Rhea reactions: RHEA:57720
hu.MAP: huMAP3_05738.1, huMAP3_03963.1, huMAP3_03298.1
Evidence: biological system reconstruction evidence based on inference from background scientific knowledge used in manual assertion (ECO:0005547)
References: PMID 25938092, PMID 26297831